Organism: Xanthomonas euvesicatoria pv. vesicatoria (strain 85-10) (Xanthomonas campestris pv. vesicatoria)

Member: Bifunctional protein GlmU, gene glmU (XCV3762), UniProt Q3BP20, EC 2.7.7.23, 2.3.1.157
  alpha-D-glucosamine 1-phosphate + acetyl-CoA = N-acetyl-alpha-D-glucosamine 1-phosphate + CoA + H(+) [RHEA:13725]
  N-acetyl-alpha-D-glucosamine 1-phosphate + UTP + H(+) = UDP-N-acetyl-alpha-D-glucosamine + diphosphate [RHEA:13509]
  Cofactors: Mg(2+)
  Location: Cytoplasm
  Function: Catalyzes the last two sequential reactions in the de novo biosynthetic pathway for UDP-N-acetylglucosamine (UDP-GlcNAc). The C-terminal domain catalyzes the transfer of acetyl group from acetyl coenzyme A to glucosamine-1-phosphate (GlcN-1-P) to produce N-acetylglucosamine-1-phosphate (GlcNAc-1-P), which is converted into UDP-GlcNAc by the transfer of uridine 5-monophosphate (from uridine 5-triphosphate), a reaction catalyzed by the N-terminal domain.
  Evidence for the pathway: by sequence model
Member: Lipid-A-disaccharide synthase, gene lpxB (XCV1465), UniProt Q3BVL7, EC 2.4.1.182
  a lipid X + a UDP-2-N,3-O-bis[(3R)-3-hydroxyacyl]-alpha-D-glucosamine = a lipid A disaccharide + UDP + H(+) [RHEA:67828]
  Evidence for the pathway: by sequence model
Member: UDP-3-O-acylglucosamine N-acyltransferase, gene lpxD (XCV1468), UniProt Q3BVL4, EC 2.3.1.191
  a UDP-3-O-[(3R)-3-hydroxyacyl]-alpha-D-glucosamine + a (3R)-hydroxyacyl-[ACP] = a UDP-2-N,3-O-bis[(3R)-3-hydroxyacyl]-alpha-D-glucosamine + holo-[ACP] + H(+) [RHEA:53836]
  Function: Catalyzes the N-acylation of UDP-3-O-acylglucosamine using 3-hydroxyacyl-ACP as the acyl donor. Is involved in the biosynthesis of lipid A, a phosphorylated glycolipid that anchors the lipopolysaccharide to the outer membrane of the cell.
  Evidence for the pathway: by sequence model

Pathway: LPS lipid A biosynthesis (bacterial outer membrane biogenesis) in Xanthomonas euvesicatoria pv. vesicatoria (strain 85-10) (Xanthomonas campestris pv. vesicatoria).
